Enzyme: xylono-1,5-lactonase
EC 3.1.1.110
Class: Hydrolases > Acting on ester bonds > Carboxylic-ester hydrolases
Systematic name: D-xylono-1,5-lactone lactonohydrolase
Also called: xylC (gene name); D-xylono-1,5-lactone lactonase

## Reaction
- D-xylono-1,5-lactone + H2O = D-xylonate

## Reactions in KEGG
- D-Xylonolactone + H2O <=> D-Xylonate (R02427)

## Substrates
- D-xylono-1,5-lactone; H2O

## Products
- D-xylonate

## Pathways
- Pentose and glucuronate interconversions (map00040)
- Metabolic pathways (map01100)

## Comment
- The enzyme, found in bacteria, participates in the degradation of D-xylose. cf. EC 3.1.1.68, xylono-1,4-lactonase.

## Orthologs
- xylono-1,5-lactonase (xylC, K14274)

## History
- EC 3.1.1.110 created 2019

## References
- Toivari M et al. Metabolic engineering of Saccharomyces cerevisiae for bioconversion of D-xylose to D-xylonate. Metab Eng 14:427-36 (2012) PMID:22709678
- Nygard Y et al. Single cell and in vivo analyses elucidate the effect of xylC lactonase during production of D-xylonate in Saccharomyces cerevisiae. Metab Eng 25:238-47 (2014) PMID:25073011
